Regulon: glmS regulon
Organism: Clostridium hiranonis DSM 13275
Source: RegPrecise 3
Regulator type: RNA regulatory element
Size: 1 genes in 1 operons
Method: comparative genomics reconstruction; positions are relative to the first gene's start codon
Biological process: Amino sugar metabolism
Effector: Glucosamine-6-phosphate
Regulator family: RF00234
Regulog: glmS - Clostridiaceae

Regulated operons:
- glmS. Element: TTCTGTTTTTAGCGC... at -218 (score 97.3). Genes: glmS (CLOHIR_00014): Glucosamine--fructose-6-phosphate aminotransferase [isomerizing] (EC 2.6.1.16).
